Relations of Homo sapiens C4orf19 in Comparative Toxicogenomics Database, through Pathway Commons

C4orf19 is affected by caffeine [PMID 35688186].